Target: PCP2
Organism: Homo sapiens
Identifier: Q8IVA1
Protein name: Purkinje cell protein 2 homolog

Regulation collected from pathway and interaction resources:
1. NR2F1 (COUP transcription factor 1) represses transcription of PCP2 [NTNU.Curated; PMID 9632703]
2. RARA (Retinoic acid receptor alpha) induces transcription of PCP2 [ExTRI, NTNU.Curated; PMID 9224660]
3. RORA (Nuclear receptor ROR-alpha) induces transcription of PCP2 [SIGNOR, TFactS; PMID 19381306]
4. Transcription factors without a cited paper, each induces transcription of PCP2: POU1F1, THRA [TFactS]
5. Binding partners, no direction known: GNAI3 [HuRI, IntAct; PMID 28514442, 32296183]

Intercellular roles and location: intracellular